# hsa-let-7f-5p
Organism: Homo sapiens
Identifier: MIMAT0000067

Regulation collected from pathway and interaction resources:
- LIN28A (Protein lin-28 homolog A) represses transcription of hsa-let-7f-5p [TransmiR; PMID 20935637, 21045151]
- MYC (Myc proto-oncogene protein) represses transcription of hsa-let-7f-5p [TransmiR; PMID 19211792, 21903590]
- AGO2 (Protein argonaute-2) induces transcription of hsa-let-7f-5p [TransmiR; PMID 19064005]
- LIN28B (Protein lin-28 homolog B) represses transcription of hsa-let-7f-5p [TransmiR; PMID 21482675]
- MITF (Microphthalmia-associated transcription factor) regulates transcription of hsa-let-7f-5p [TransmiR; PMID 19056895]
- TNF (Tumor necrosis factor) induces transcription of hsa-let-7f-5p [TransmiR; PMID 26378151]
- TRIM32 (E3 ubiquitin-protein ligase TRIM32) induces transcription of hsa-let-7f-5p [TransmiR; PMID 19269368]